MNXR194473: reaction in the MetaNetX namespace

Reaction: reduced [NADPH--hemoprotein reductase] + a C21-steroid + O2 = oxidized [NADPH--hemoprotein reductase] + a 21-hydroxy-C21-steroid + H2O
Not balanced or not checked.

The same reaction in each source database:
- Rhea 65612: a C21-steroid + reduced [NADPH--hemoprotein reductase] + O2 = a 21-hydroxy-C21-steroid + oxidized [NADPH--hemoprotein reductase] + H2O + H(+)
